Reaction: H2O + Carbon monoxide + Acceptor <-> CO2 + Reduced acceptor (SABIO-RK)
Pathways: Methane metabolism
KEGG Reaction: R00296